# C1y-C2y:*-*:C1y+C1z+N2x-C1y+C2y+N2x; C1z-C2y:O1a-*:C1x+C1y+N1x-C1x+C2y+N1x
KEGG reaction class RC03475 (atom-type changes at the reaction centre, the different atoms and the matched atoms)

Substrate-product pairs:
  (1R,6R)-1,4,5,5a,6,9-Hexahydrophenazine-1,6-dicarboxylate / (1R,5aS,6R)-4a-Hydroxy-1,4,4a,5,5a,6,9,10a-octahydrophenazine-1,6-dicarboxylate

Reactions:
  (1R,5aS,6R)-4a-Hydroxy-1,4,4a,5,5a,6,9,10a-octahydrophenazine-1,6-dicarboxylate <=> (1R,6R)-1,4,5,5a,6,9-Hexahydrophenazine-1,6-dicarboxylate + H2O (R11569)

Pathways:
  Phenazine biosynthesis (rn00405)
  Metabolic pathways (rn01100)
  Biosynthesis of secondary metabolites (rn01110)

Orthologs:
  phenazine biosynthesis protein (K20260)
